Complex: SREBP-SCAP-INSIG sequestering complex, INSIG1-SREBF1 variant
Organism: Homo sapiens
Complex Portal accession: CPX-25750

When the cell is enriched with cholesterol, the SCAP SREBF1 complex (CPX-25745) is anchored in the endoplasmic reticulum (ER) by formation of the SREBP-SCAP-INSIG complex. The association between SCAP and INSIG requires oxysterols such as 25-hydroxycholesterol or, less favorably, cholesterol Under conditions of low sterols, INSIG-SCAP disassociate and the SREBP-SCAP complex is translocated by COPII (CPX-2360)-coated vesicles from the ER to the Golgi where SREBF1 is proteolytically cleaved and freed from the membrane to activate the transcription of genes involved in faaty acid and cholesterol biosynthesis. INSIG1 is transcriptionally regulated by SREBPs and is abundant in cells.

Properties: The N terminus of SCAP contains eight transmembrane helices connected by four small hydrophilic loops and three large loops. Helices 2-6 form a sterol-sensing domain. S4 (345-365) is comprised of two half helices which accomodates sterol binding. The sterol then stabilizes the unwound conformation of SCAP-S4 that enables INSIG binding. Loop 1 and loop 7 interact with each other in the absence of oxysterol but separate when this binds. The conformation of SCAP in the presence of oxysterols prevents the 'MELADL' motif (447-452) from being recognized by COPII vesicles for trafficking to the Golgi.

Gene Ontology: regulation of transcription by RNA polymerase II (GO:0006357); cholesterol metabolic process (GO:0008203); endoplasmic reticulum membrane (GO:0005789); SREBP-SCAP-Insig complex (GO:0032937); protein sequestering activity (GO:0140311)

Components:
1. 25-hydroxycholesterol (CHEBI:42977)
2. the complex SREBP-SCAP transcription regulator complex, SREBF1 variant (CPX-25745)
3. INSIG1 (Insulin-induced gene 1 protein, UniProt O15503)

All protein subunits: INSIG1, SCAP, SREBF1
Evidence: biological system reconstruction evidence based on inference from background scientific knowledge used in manual assertion (ECO:0005547)
References: PMID 28841344, PMID 12202038